# [Protein]-S-[5-carboxy-1-(5-O-phosphono-beta-D-ribofuranosyl)pyridin-1-ium-3-carbonyl]-L-cysteine <=> [Protein]-dehydroalanine + Pyridinium-3-carboxy-5-thiocarboxylic acid mononucleotide
KEGG reaction R12061

Equation
[Protein]-S-[5-carboxy-1-(5-O-phosphono-beta-D-ribofuranosyl)pyridin-1-ium-3-carbonyl]-L-cysteine <=> [Protein]-dehydroalanine + Pyridinium-3-carboxy-5-thiocarboxylic acid mononucleotide

Compounds
- [Protein]-dehydroalanine (C21861, C4H4N2O2R2)
- Pyridinium-3-carboxy-5-thiocarboxylic acid mononucleotide (C21878, C12H15NO10PS)
- [Protein]-S-[5-carboxy-1-(5-O-phosphono-beta-D-ribofuranosyl)pyridin-1-ium-3-carbonyl]-L-cysteine (C21880, C16H19N3O12PSR2)

Enzymes
- intrinsic cysteine-dependent pyridinium-3,5-bisthiocarboxylic acid mononucleotide synthase (EC 4.4.1.37)

Orthologs
- cysteine-dependent pyridinium-3,5-bisthiocarboxylic acid mononucleotide synthase (larE, K06864)
